Ryanodine
Oryctolagus cuniculus, Comparative Toxicogenomics Database, MeSH D012433

Ryanodine binds to protein:
- RYR1 (PMID 24014653)
- RYR3 (PMID 11278295)

Interactions in context:
- 2,2-(2-chlorophenyl-4'-chlorophenyl)-1,1-dichloroethene promotes the reaction [Ryanodine binds to RYR1 protein] (PMID 31127943)
- 2,2',3,5',6-pentachlorobiphenyl analog affects the reaction [Ryanodine binds to RYR1 protein] (PMID 24014653)
- 2,2',4,4'-tetrabromodiphenyl ether affects the reaction [Ryanodine binds to and results in increased activity of RYR1 protein] (PMID 21106467)
- 2,2',4,4'-tetrabromodiphenyl ether analog promotes the reaction [Ryanodine binds to and results in increased activity of RYR1 protein] (PMID 21106467)
- bisphenol A affects the reaction [Ryanodine binds to RYR1 protein] (PMID 28143888)
- DDT promotes the reaction [Ryanodine binds to RYR1 protein] (PMID 31127943)
- decamethrin promotes the reaction [Ryanodine binds to RYR1 protein] (PMID 31166131)
- dibromodiphenyl ether analog promotes the reaction [Ryanodine binds to and results in increased activity of RYR1 protein] (PMID 21106467)
- Dichlorodiphenyl Dichloroethylene promotes the reaction [Ryanodine binds to RYR1 protein] (PMID 31127943)
- Ryanodine binds to and results in increased activity of RYR1 protein (PMID 21106467)
- Sirolimus inhibits the reaction [dibromodiphenyl ether analog promotes the reaction [Ryanodine binds to and results in increased activity of RYR1 protein]] (PMID 21106467)
- tetrabromobisphenol A promotes the reaction [Ryanodine binds to RYR1 protein] (PMID 28143888)
- tribromodiphenyl ether 28 promotes the reaction [Ryanodine binds to and results in increased activity of RYR1 protein] (PMID 21106467)
- Triclosan inhibits the reaction [tetrabromobisphenol A promotes the reaction [Ryanodine binds to RYR1 protein]] (PMID 28143888)
- Doxorubicin inhibits the reaction [Ryanodine binds to RYR2 protein] (PMID 16244372)
- Calcium affects the reaction [Dantrolene inhibits the reaction [Ryanodine binds to RYR3 protein]] (PMID 11278295)
- Dantrolene inhibits the reaction [Ryanodine binds to RYR3 protein] (PMID 11278295)
